RHEA:44200: 12-methyloctadecanoate + ATP + CoA = 12-methyloctadecanoyl-CoA + AMP + diphosphate

Left side:
- 12-methyloctadecanoate: CHEBI:84176; formula C19H37O2, charge -1; SMILES CCCCCCC(C)CCCCCCCCCCC(=O)[O-]
- ATP [ATP(4−)]: CHEBI:30616; formula C10H12N5O13P3, charge -4; SMILES Nc1ncnc2c1ncn2[C@@H]1O[C@H](COP(=O)([O-])OP(=O)([O-])OP(=O)([O-])[O-])[C@@H](O)[C@H]1O
- CoA [coenzyme A(4−)]: CHEBI:57287; formula C21H32N7O16P3S, charge -4; SMILES CC(C)(COP(=O)([O-])OP(=O)([O-])OC[C@H]1O[C@@H](n2cnc3c(N)ncnc32)[C@H](O)[C@@H]1OP(=O)([O-])[O-])[C@@H](O)C(=O)NCCC(=O)NCCS
Right side:
- 12-methyloctadecanoyl-CoA [12-methyloctadecanoyl-CoA(4−)]: CHEBI:84181; formula C40H68N7O17P3S, charge -4; SMILES CCCCCCC(C)CCCCCCCCCCC(=O)SCCNC(=O)CCNC(=O)[C@H](O)C(C)(C)COP(=O)([O-])OP(=O)([O-])OC[C@H]1O[C@@H](n2cnc3c(N)ncnc32)[C@H](O)[C@@H]1OP(=O)([O-])[O-]
- AMP [adenosine 5'-monophosphate(2−)]: CHEBI:456215; formula C10H12N5O7P, charge -2; SMILES Nc1ncnc2c1ncn2[C@@H]1O[C@H](COP(=O)([O-])[O-])[C@@H](O)[C@H]1O
- diphosphate [diphosphate(3−)]: CHEBI:33019; formula HO7P2, charge -3; SMILES O=P([O-])([O-])OP(=O)([O-])O
Reaction SMILES (left to right): CCCCCCC(C)CCCCCCCCCCC(=O)[O-].NC1=NC=NC2=C1N=CN2[C@@H]1O[C@H](COP(=O)([O-])OP(=O)([O-])OP(=O)([O-])[O-])[C@@H](O)[C@H]1O.CC(C)(COP(=O)([O-])OP(=O)([O-])OC[C@H]1O[C@@H](N2C=NC3=C2N=CN=C3N)[C@H](O)[C@@H]1OP(=O)([O-])[O-])[C@@H](O)C(=O)NCCC(=O)NCCS>>CCCCCCC(C)CCCCCCCCCCC(=O)SCCNC(=O)CCNC(=O)[C@H](O)C(C)(C)COP(=O)([O-])OP(=O)([O-])OC[C@H]1O[C@@H](N2C=NC3=C2N=CN=C3N)[C@H](O)[C@@H]1OP(=O)([O-])[O-].NC1=NC=NC2=C1N=CN2[C@@H]1O[C@H](COP(=O)([O-])[O-])[C@@H](O)[C@H]1O.O=P([O-])([O-])OP(=O)([O-])O
Status: approved, chemically balanced.
Gene Ontology function: GO:0004467 long-chain fatty acid-CoA ligase activity
Specific form of: a long-chain fatty acid + ATP + CoA = a long-chain fatty acyl-CoA + AMP + diphosphate (RHEA:15421)

Enzymes curated in Swiss-Prot (2 proteins, 1 organisms):
- Mycobacterium tuberculosis (strain ATCC 25618 / H37Rv): fadD6, Medium/long-chain-fatty-acid--CoA ligase FadD6 (O05307; physiological direction left-to-right; experimental; PMID:15984864); fadD19, Medium/long-chain-fatty-acid--CoA/3-oxocholest-4-en-26-oate--CoA ligase (P9WQ51; physiological direction left-to-right; experimental; PMID:15984864)

Literature: PMID:15984864
